Relations of Homo sapiens indole-5,6-quinone-2-carboxylate in Recon X, through Pathway Commons
Pathway Commons derived these pairs by rule from the database's reactions. Any PMIDs belong to those reactions, and may not test the pair.

indole-5,6-quinone-2-carboxylate is produced from 5,6-dihydroxyindole-2-carboxylate [PMID 11171088].